# ERCC6
Organism: Homo sapiens
Identifier: Q03468
Protein name: DNA excision repair protein ERCC-6

Regulation collected from pathway and interaction resources:
- ERCC8 (DNA excision repair protein ERCC-8) inhibits (majority of sources) or activates ERCC6 [BioGRID, DIP, HINT, HPRD, Lit-BM-17, SIGNOR, SPIKE, Wang; PMID 7664335, 16751180, 34526721, 16916636, 20541997, 22032989, 22902626, 26826127]
- ABL1 (Tyrosine-protein kinase ABL1) activates ERCC6 [IntAct, PhosphoSite, SIGNOR, SPIKE, iPTMnet; PMID 17626041, 20841568]
- ARNT+HIF1A complex activates ERCC6 [SPIKE; PMID 18784753]
- ATM (Serine-protein kinase ATM) acts on ERCC6 [SPIKE; PMID 17525332]
- BRCA1 (Breast cancer type 1 susceptibility protein) inhibits ERCC6 [SIGNOR; PMID 21756275]
- CHEK2 (Serine/threonine-protein kinase Chk2) acts on ERCC6 [HPRD, PhosphoPoint; PMID 9450932]
- CUL4A+DDB1+ERCC8 complex inhibits ERCC6 [SPIKE; PMID 19440044]
- EHMT2 (Histone-lysine N-methyltransferase EHMT2) acts on ERCC6 [dbPTM; PMID 18438403]
- Signalling regulators without a cited paper, each inhibits ERCC6: ELANE [Wang]
- Signalling regulators without a cited paper, each activates ERCC6: ERCC6 [Wang]
- Transcription factors without a cited paper, each regulates transcription of ERCC6: HIF1A [TFe, DoRothEA confidence A]
- Small molecules without a cited paper, each acts on ERCC6: 3385 [CancerDrugsDB]
- Methylation at Lys170 by EHMT2 [dbPTM; PMID 18438403]
- Methylation at Lys297 by EHMT2 [dbPTM; PMID 18438403]
- Methylation at Lys448 by EHMT2 [dbPTM; PMID 18438403]
- Phosphorylation at Tyr932 by ABL1 [PhosphoSite, SIGNOR; PMID 17626041]
- Methylation at Lys1054 by EHMT2 [dbPTM; PMID 18438403]
- Binding partners, no direction known: POLR2A [BioGRID, HPRD, SPIKE; PMID 26620705, 9372911, 17145710]; RNF11 [HPRD, SPIKE; PMID 15231748]; XPA [BioGRID, HPRD; PMID 8999876]

Intercellular roles and location: intracellular, transmembrane